Ubiquinone biosynthesis in Vibrio campbellii (strain ATCC BAA-1116)

Class: Cofactor biosynthesis

Member: 4-hydroxybenzoate octaprenyltransferase, gene ubiA (VIBHAR_00272), UniProt A7N0X0, EC 2.5.1.39
  all-trans-octaprenyl diphosphate + 4-hydroxybenzoate = 4-hydroxy-3-(all-trans-octaprenyl)benzoate + diphosphate [RHEA:27782]
  Cofactors: Mg(2+)
  Location: Cell inner membrane; Multi-pass membrane protein
  Function: Catalyzes the prenylation of para-hydroxybenzoate (PHB) with an all-trans polyprenyl group. Mediates the second step in the final reaction sequence of ubiquinone-8 (UQ-8) biosynthesis, which is the condensation of the polyisoprenoid side chain with PHB, generating the first membrane-bound Q intermediate 3-octaprenyl-4-hydroxybenzoate.
  Evidence for the pathway: by sequence model
Member: Ubiquinone/menaquinone biosynthesis C-methyltransferase UbiE, gene ubiE (VIBHAR_00562), UniProt A7MTX1, EC 2.1.1.163, 2.1.1.201
  a 2-demethylmenaquinol + S-adenosyl-L-methionine = a menaquinol + S-adenosyl-L-homocysteine + H(+) [RHEA:42640]
  a 2-methoxy-6-(all-trans-polyprenyl)benzene-1,4-diol + S-adenosyl-L-methionine = a 5-methoxy-2-methyl-3-(all-trans-polyprenyl)benzene-1,4-diol + S-adenosyl-L-homocysteine + H(+) [RHEA:28286]
  Evidence for the pathway: by sequence model
Member: Ubiquinone biosynthesis O-methyltransferase, gene ubiG (VIBHAR_02731), UniProt A7MU79, EC 2.1.1.222, 2.1.1.64
  a 3-demethylubiquinol + S-adenosyl-L-methionine = a ubiquinol + S-adenosyl-L-homocysteine + H(+) [RHEA:44380]
  a 3-(all-trans-polyprenyl)benzene-1,2-diol + S-adenosyl-L-methionine = a 2-methoxy-6-(all-trans-polyprenyl)phenol + S-adenosyl-L-homocysteine + H(+) [RHEA:31411]
  Evidence for the pathway: by sequence model
Regulator: Probable protein kinase UbiB, gene ubiB (VIBHAR_00564), UniProt A7MTX4, EC 2.7.-.-
  Location: Cell inner membrane; Multi-pass membrane protein
  Function: Is probably a protein kinase regulator of UbiI activity which is involved in aerobic coenzyme Q (ubiquinone) biosynthesis.
